AMFR: innate immunity interactions
Curated in InnateDB. Organism: Homo sapiens.

ADRB2 interacts with AMFR (physical association). affinity chromatography technology, epithelial cell, embryonic kidney cell line, PMID 23798571
AMFR interacts with ELAVL1 (physical association; AMFR rna). anti bait coimmunoprecipitation, epithelial cell, cervical cancer cell line, PMID 19322201